A lipid-related gene of Mus musculus (LIPID MAPS Proteome Database).

Function: May act as a scaffolding protein within caveolar membranes, functionally participating in formation of caveolae or caveolae-like vesicles.
Similarity: Belongs to the band 7/mec-2 family. Flotillin subfamily. {ECO:0000305}.
Subcellular Location: Cell membrane; Peripheral membrane protein. Membrane, caveola; Peripheral membrane protein. Melanosome {ECO:0000250}. Endosome {ECO:0000250}. Note=Membrane-associated protein of caveolae.
Subunit: Heterooligomeric complex of flotillin-1 and flotillin-2 and caveolin-1 and caveolin-2. Interacts with ECM29 (By similarity). {ECO:0000250}.
Tissue Specificity: High expression in brain, white adipose tissue, heart muscle, skeletal muscle and lung. Low expression in spleen, liver and testis.
KEGG pathways: Insulin signaling pathway
GO process: axonogenesis (IMP); extracellular matrix disassembly (IEA); protein localization to plasma membrane (IMP); regulation of Rho protein signal transduction (IMP)
GO component: caveola (IDA); centriolar satellite (IEA); COP9 signalosome (IEA); endosome (ISS); extracellular vesicular exosome (IEA); flotillin complex (IDA); lysosomal membrane (IEA); membrane (IDA); membrane raft (IDA); plasma membrane (IDA); sarcolemma (IDA)
Domains: Band 7 protein; Flotillin family

Together, these records describe Flot1, flotillin 1 (Mus musculus).